Regulator: MSS11
Species: Saccharomyces cerevisiae S288C
Database: Saccharomyces Genome Database
Regulator gene: YMR164C, Mss11p

Targets (13):
- PHO89 (YBR296C), Pho89p: microarray RNA expression level
- HSP30 (YCR021C), Hsp30p: microarray RNA expression level
- GSC2 (YGR032W), 1,3-beta-glucan synthase GSC2: microarray RNA expression level
- BTN2 (YGR142W), Btn2p: microarray RNA expression level
- CUP1-1 (YHR053C), metallothionein CUP1-1: microarray RNA expression level
- CUP1-2 (YHR055C), metallothionein CUP1-2: microarray RNA expression level
- NET1 (YJL076W), Net1p: microarray RNA expression level
- REE1 (YJL217W), Ree1p: microarray RNA expression level
- PTR2 (YKR093W), Ptr2p: microarray RNA expression level
- FRE1 (YLR214W), ferric/cupric-chelate reductase: microarray RNA expression level
- ZEO1 (YOL109W), Zeo1p: microarray RNA expression level
- AKR2 (YOR034C), putative palmitoyltransferase AKR2: microarray RNA expression level
- MBF1 (YOR298C-A), multiprotein-bridging factor 1: microarray RNA expression level
